Organism: Delftia acidovorans (strain DSM 14801 / SPH-1)

Member: NADPH-dependent 7-cyano-7-deazaguanine reductase, gene queF (Daci_5285), UniProt A9BNL9, EC 1.7.1.13
  7-aminomethyl-7-carbaguanine + 2 NADP(+) = 7-cyano-7-carbaguanine + 2 NADPH + 3 H(+) [RHEA:13409]
  Location: Cytoplasm
  Evidence for the pathway: by sequence model
Member: Queuine tRNA-ribosyltransferase, gene tgt (Daci_0549), UniProt A9BRD7, EC 2.4.2.29
  7-aminomethyl-7-carbaguanine + guanosine(34) in tRNA = 7-aminomethyl-7-carbaguanosine(34) in tRNA + guanine [RHEA:24104]
  Cofactors: Zn(2+)
  Evidence for the pathway: by sequence model

Pathway: tRNA-queuosine biosynthesis (trna modification) in Delftia acidovorans (strain DSM 14801 / SPH-1).
